RHEA:61324: (+)-costunolide + reduced [NADPH--hemoprotein reductase] + O2 = 3beta-hydroxycostunolide + oxidized [NADPH--hemoprotein reductase] + H2O + H(+)

Participants:
- (+)-costunolide [costunolide]: CHEBI:3900; formula C15H20O2, charge 0; SMILES C=C1C(=O)O[C@@H]2/C=C(\C)CC/C=C(\C)CC[C@@H]12
- reduced [NADPH--hemoprotein reductase]: GENERIC:11964; reactive part FMNH2 (CHEBI:57618)
- O2 [dioxygen]: CHEBI:15379; formula O2, charge 0; SMILES O=O
- 3beta-hydroxycostunolide [3β-hydroxycostunolide]: CHEBI:144560; formula C15H20O3, charge 0; SMILES C=C1C(=O)O[C@@H]2/C=C(\C)[C@@H](O)C/C=C(\C)CC[C@@H]12
- oxidized [NADPH--hemoprotein reductase]: GENERIC:11965; reactive part FMN (CHEBI:58210)
- H2O [water]: CHEBI:15377; formula H2O, charge 0; SMILES O
- H(+) [hydron]: CHEBI:15378; formula H, charge 1; SMILES [H+]
Reaction SMILES (left to right): C=C1C(=O)O[C@@H]2/C=C(\C)CC/C=C(\C)CC[C@@H]12.CC1=C(C)C=C2C(=C1)NC1=C(NC(=O)NC1=O)N2C[C@H](O)[C@H](O)[C@H](O)COP(=O)([O-])[O-].O=O>>C=C1C(=O)O[C@@H]2/C=C(\C)[C@@H](O)C/C=C(\C)CC[C@@H]12.CC1=C(C)C=C2C(=C1)/N=C1/C(=O)[N-]C(=O)N=C1N2C[C@H](O)[C@H](O)[C@H](O)COP(=O)([O-])[O-].[H]O[H].[H+]
Status: approved, chemically balanced.

Enzymes curated in Swiss-Prot (1 proteins, 1 organisms):
- Tanacetum parthenium (Feverfew) (Matricaria parthenium): CYP71CB1, 3-beta-hydroxylase (X2EW55; physiological direction left-to-right; experimental; PMID:24704560)

Literature: PMID:24704560
